# SKI complex
Organism: Saccharomyces cerevisiae S288C
Complex Portal accession: CPX-1040
Also called: Ski2p-Ski3p-Ski8p complex
Assembly: Heterotetramer

Central component of the 3'-5' cytoplasmic mRNA degradation pathway which interacts with Ski7 (Q08491) to mediate degradation by the exosome. The Ski complex appears to thread RNAs directly to the exosome, coupling the helicase and the exoribonuclease through a continuous RNA channel.

Properties: Ski3 forms an array of 33 TPR motifs organized in N-terminal and C-terminal arms. The C-terminal arm of Ski3 and the two Ski8 subunits position the helicase core of Ski2 centrally within the complex, enhancing RNA binding. The Ski3 N-terminal arm and the Ski2 insertion domain allosterically modulate the ATPase and helicase activities of the complex. MW = 370-380kDa

Gene Ontology: RNA helicase activity (GO:0003724); ATP binding (GO:0005524); Ski complex (GO:0055087); ATPase activity (GO:0016887); RNA binding (GO:0003723); nuclear-transcribed mRNA catabolic process (GO:0000956); mRNA catabolic process (GO:0006402)

Components:
- SKI3 (Superkiller protein 3, UniProt P17883), 1 copy
- SKI2 (Antiviral helicase SKI2, UniProt P35207), 1 copy
- SKI8 (Antiviral protein SKI8, UniProt Q02793), 2 copies

EC: 3.6.4.13
Rhea reactions: RHEA:13065
PDB structures: 4BUJ
Evidence: physical interaction evidence used in manual assertion (ECO:0000353); intact:EBI-1371221